RHOQ: innate immunity interactions
Curated in InnateDB. Organism: Homo sapiens.

- KDM4A interacts with RHOQ (transcriptional regulation; RHOQ dna). chromatin immunoprecipitation array, epithelial cell, osteosarcoma cell line, PMID 23168260